Protein: MBNL1 (muscleblind like splicing regulator 1)
Species: Homo sapiens
Database: PhosphoSitePlus regulatory sites
Protein type: RNA splicing; RNA-binding
UniProt: Q9NR56

Modified sites with a known effect (1):
- K175 ubiquitylation: AAAAAAQkLMRTDRL | function: intracellular localization | process: cell growth, induced | PMID 29490267
